Reaction catalysed:
- (2S)-ethylmalonyl-CoA + H(+) = butanoyl-CoA + CO2
Rhea reactions: (2S)-ethylmalonyl-CoA + H(+) = butanoyl-CoA + CO2 (RHEA:32131); (2R)-ethylmalonyl-CoA + H(+) = butanoyl-CoA + CO2 (RHEA:59540); (S)-methylmalonyl-CoA + H(+) = propanoyl-CoA + CO2 (RHEA:61340)

Swiss-Prot proteins (9 in 9 organisms):
- Bos taurus (Bovine): ECHDC1 (Q2HJD5)
- Danio rerio (Zebrafish) (Brachydanio rerio): echdc1 (F1R6N4)
- Gallus gallus (Chicken): ECHDC1 (F1NB38)
- Homo sapiens (Human): ECHDC1 (Q9NTX5)
- Mus musculus (Mouse): Echdc1 (Q9D9V3)
- Pongo abelii (Sumatran orangutan) (Pongo pygmaeus abelii): ECHDC1 (Q5R4W0)
- Rattus norvegicus (Rat): Echdc1 (Q6AYG5)
- Xenopus laevis (African clawed frog): echdc1 (Q5HZQ8)
- Xenopus tropicalis (Western clawed frog) (Silurana tropicalis): echdc1 (Q28C91)

This is EC 4.1.1.94, ethylmalonyl-CoA decarboxylase.
Class: Lyases (EC 4.-.-.-) > Carbon-carbon lyases (EC 4.1.-.-) > Carboxy-lyases (EC 4.1.1.-)
Comments:
- The enzyme, which exists in all vertebrates, decarboxylates ethylmalonyl-CoA, a potentially toxic compound that is formed in low amounts by the activity of EC 6.4.1.2 and EC 6.4.1.3.
- It prefers the S isomer, and can decarboxylate (R)-ethylmalonyl-CoA with lower efficiency. cf. EC 4.1.1.41.
- Formerly EC 4.1.1.n2.
